Pathway figure: Arachidonic acid (AA) pathway of inflammation mediators
Paper: Age and Age-Related Diseases: Role of Inflammation Triggers and Cytokines. Irene Maeve Rea, et al. Front Immunol. 2018;9:586. PMC5900450, F2
Automatic matches of the figure's words to Homo sapiens gene names (unchecked): MT-CO1, LOX, MT-CO2, LTA, CDA, PGD

Caption: The arachidonic acid (AA) pathway of inflammation mediators. In the simplified pathway for the eicosanoid metabolic pathway, AA is released from membrane stores by phospholipase 2 (PLA2). AA is metabolized to biological mediators by three enzymatic pathways: cyclooxygenase, lipoxygenase, and cytochrome P450. Each pathway contains enzyme-specific steps that result in a wide variety of bioactive compounds that drive the pro-inflammatory (prostaglandins) response. After lipid mediator class-switching at the height of inflammation, the pro-resolving mediators-lipoxins begin to drive inflammation resolution. Eicosapentaenoic acid and docosahexaenoic acid-derived from dietary sources produce the E-series of resolvins and D-series of resolvins, maresins, and protectins, respectively, which are important pro-resolving mediators in progressing the resolution of inflammation.
